S-adenosyl-L-methionine biosynthesis in Brassica juncea (Indian mustard) (Sinapis juncea)

Class: Amino-acid biosynthesis

Sub-pathway: S-adenosyl-L-methionine from L-methionine
Step 1 of 1: S-adenosylmethionine synthase 2, gene MSAMS2, UniProt Q9FUZ1, EC 2.5.1.6
  L-methionine + ATP + H2O = S-adenosyl-L-methionine + phosphate + diphosphate [RHEA:21080]
  Cofactors: Mn(2+), Mg(2+), Co(2+), K(+)
  Location: Cytoplasm
  Function: Catalyzes the formation of S-adenosylmethionine from methionine and ATP. The reaction comprises two steps that are both catalyzed by the same enzyme: formation of S-adenosylmethionine (AdoMet) and triphosphate, and subsequent hydrolysis of the triphosphate.
  Evidence for the pathway: by similarity
Step 1 of 1: S-adenosylmethionine synthase 3, gene MSAMS3, UniProt Q94FA6, EC 2.5.1.6
  L-methionine + ATP + H2O = S-adenosyl-L-methionine + phosphate + diphosphate [RHEA:21080]
  Cofactors: Mn(2+), Mg(2+), Co(2+), K(+)
  Location: Cytoplasm
  Evidence for the pathway: by similarity
Step 1 of 1: S-adenosylmethionine synthase 4, gene MSAMS4, UniProt Q94FA5, EC 2.5.1.6
  L-methionine + ATP + H2O = S-adenosyl-L-methionine + phosphate + diphosphate [RHEA:21080]
  Cofactors: Mn(2+), Mg(2+), Co(2+), K(+)
  Location: Cytoplasm
  Function: Catalyzes the formation of S-adenosylmethionine from methionine and ATP. The reaction comprises two steps that are both catalyzed by the same enzyme: formation of S-adenosylmethionine (AdoMet) and triphosphate, and subsequent hydrolysis of the triphosphate.
  Evidence for the pathway: by similarity
Step 1 of 1: S-adenosylmethionine synthase 5, gene MSAMS5, UniProt Q94FA4, EC 2.5.1.6
  L-methionine + ATP + H2O = S-adenosyl-L-methionine + phosphate + diphosphate [RHEA:21080]
  Cofactors: Mn(2+), Mg(2+), Co(2+), K(+)
  Location: Cytoplasm
  Evidence for the pathway: by similarity
Step 1 of 1: S-adenosylmethionine synthase 1, gene SAMS1, UniProt P49611, EC 2.5.1.6
  L-methionine + ATP + H2O = S-adenosyl-L-methionine + phosphate + diphosphate [RHEA:21080]
  Cofactors: Mn(2+), Mg(2+), Co(2+), K(+)
  Location: Cytoplasm
  Function: Catalyzes the formation of S-adenosylmethionine from methionine and ATP. The reaction comprises two steps that are both catalyzed by the same enzyme: formation of S-adenosylmethionine (AdoMet) and triphosphate, and subsequent hydrolysis of the triphosphate.
  Evidence for the pathway: by similarity
